Organism: Shewanella baltica (strain OS155 / ATCC BAA-1091)

Sub-pathway: isopentenyl diphosphate from 1-deoxy-D-xylulose 5-phosphate
Step 1 of 6: 1-deoxy-D-xylulose 5-phosphate reductoisomerase, gene dxr (Sbal_1456), UniProt A3D2L1, EC 1.1.1.267
  1-deoxy-D-xylulose 5-phosphate + NADPH + H(+) => 2-C-methyl-D-erythritol 4-phosphate + NADP(+) [RHEA:13717]
  Cofactors: Mg(2+), Mn(2+)
  Function: Catalyzes the NADPH-dependent rearrangement and reduction of 1-deoxy-D-xylulose-5-phosphate (DXP) to 2-C-methyl-D-erythritol 4-phosphate (MEP).
  Evidence for the pathway: by sequence model
Step 3 of 6: 4-diphosphocytidyl-2-C-methyl-D-erythritol kinase, gene ispE (Sbal_0693), UniProt A3D0F8, EC 2.7.1.148
  4-CDP-2-C-methyl-D-erythritol + ATP = 4-CDP-2-C-methyl-D-erythritol 2-phosphate + ADP + H(+) [RHEA:18437]
  Evidence for the pathway: by sequence model
Step 4 of 6: 2-C-methyl-D-erythritol 2,4-cyclodiphosphate synthase, gene ispF (Sbal_3124), UniProt A3D792, EC 4.6.1.12
  4-CDP-2-C-methyl-D-erythritol 2-phosphate = 2-C-methyl-D-erythritol 2,4-cyclic diphosphate + CMP [RHEA:23864]
  Cofactors: a divalent metal cation
  Evidence for the pathway: by sequence model
Step 5 of 6: 4-hydroxy-3-methylbut-2-en-1-yl diphosphate synthase (flavodoxin), gene ispG (Sbal_2990), UniProt A3D6V9, EC 1.17.7.3
  (2E)-4-hydroxy-3-methylbut-2-enyl diphosphate + oxidized [flavodoxin] + H2O + 2 H(+) = 2-C-methyl-D-erythritol 2,4-cyclic diphosphate + reduced [flavodoxin] [RHEA:43604]
  Cofactors: [4Fe-4S] cluster
  Function: Converts 2C-methyl-D-erythritol 2,4-cyclodiphosphate (ME-2,4cPP) into 1-hydroxy-2-methyl-2-(E)-butenyl 4-diphosphate.
  Evidence for the pathway: by sequence model

Pathway: isopentenyl diphosphate biosynthesis via DXP pathway (isoprenoid biosynthesis) in Shewanella baltica (strain OS155 / ATCC BAA-1091).
